JONES-RHOADES_NEWLY-ANNOTATED-DIF1_DN
Arabidopsis thaliana, PlantGSEA

Newly annotated dif1 downregulated genes (Table2 PubmedID:17937500)

The female gametophyte of flowering plants, the embryo sac, develops within the diploid (sporophytic) tissue of the ovule. While embryo sac¨Cexpressed genes are known to be required at NA stages of the fertilization process, the set of embryo sac¨Cexpressed genes has remained poorly defined. In particular, the set of genes responsible for mediating intracellular communication between the embryo sac and the male gametophyte, the pollen grain, is unknown. We used high-throughput cDNA sequencing and whole-genome tiling arrays to compare gene expression in wild-type ovules to that in dif1 ovules, which entirely lack embryo sacs, and myb98 ovules, which are impaired in pollen tube attraction. We identified nearly 400 genes that are downregulated in dif1 ovules. Seventy-eight percent of these embryo sac¨Cdependent genes were predicted to encode for secreted proteins, and 60% belonged to multigenic families. Our results define a large number of candiDate extracellular signaling molecules that may act during embryo sac development or fertilization; less than half of these are represented on the widely used atH1 expression array. In particular, we found that 37 out of 40 genes encoding Domain of Unknown Function 784 (DUF784) domains require the synergid-specific transcription factor MYB98 for expression. Several DUF784 genes were transcribed in synergid cells of the embryo sac, implicating the DUF784 gene family in mediating late stages of embryo sac development or interactions with pollen tubes. The coexpression of highly similar proteins suggests a high degree of functional redundancy among embryo sac genes

Authors: Liming Lai and Xijin Ge
Collection: Literature

Genes (22):
AT1G01305, AT1G11362, AT1G14455, AT1G50325, AT1G56385, AT1G56418, AT1G77525, AT2G18938, AT2G23142, AT3G03828, AT3G54925, AT3G55254, AT4G02655, AT4G03945, AT4G09462, AT4G09464, AT4G09466, AT4G09467, AT4G24974, AT4G28775, AT5G04047, AT5G27238
